UMP biosynthesis via salvage pathway in Saccharolobus islandicus (strain L.S.2.15 / Lassen #1) (Sulfolobus islandicus)

Class: Pyrimidine metabolism

Sub-pathway: UMP from uracil
Step 1 of 1: Uracil phosphoribosyltransferase, gene upp (LS215_2014), UniProt C3MRJ6, EC 2.4.2.9
  UMP + diphosphate = 5-phospho-alpha-D-ribose 1-diphosphate + uracil [RHEA:13017]
  Cofactors: Mg(2+)
  Regulation: Allosterically activated by GTP.
  Evidence for the pathway: by sequence model
